Organism: Homo sapiens

Ligands in cell-cell communication lists:
1. VSTM1 (V-set and transmembrane domain-containing protein 1): listed by CellPhoneDB (via LIANA), LIANA consensus, NicheNet v2
2. Glycerol: listed by MetaLinksDB; metabolite binding; score 545
3. Sulfate: listed by MetaLinksDB; metabolite binding; score 545

Receptor: ADGRG3
Protein name: Adhesion G protein-coupled receptor G3